2-deoxy-D-ribose 1-phosphate degradation in Streptococcus pneumoniae (strain 70585)

Class: Carbohydrate degradation

Sub-pathway: D-glyceraldehyde 3-phosphate and acetaldehyde from 2-deoxy-alpha-D-ribose 1-phosphate
Step 1 of 2: Phosphopentomutase, gene deoB (SP70585_0865), UniProt C1C6G4, EC 5.4.2.7
  2-deoxy-alpha-D-ribose 1-phosphate = 2-deoxy-D-ribose 5-phosphate [RHEA:27658]
  alpha-D-ribose 1-phosphate = D-ribose 5-phosphate [RHEA:18793]
  Cofactors: Mn(2+)
  Location: Cytoplasm
  Evidence for the pathway: by sequence model
Step 2 of 2: Deoxyribose-phosphate aldolase, gene deoC (SP70585_0879), UniProt C1C6H7, EC 4.1.2.4
  2-deoxy-D-ribose 5-phosphate = D-glyceraldehyde 3-phosphate + acetaldehyde [RHEA:12821]
  Location: Cytoplasm
  Evidence for the pathway: by sequence model
